Ortholog: 4-nitrocatechol/4-nitrophenol 4-monooxygenase
KEGG ortholog K21725
Symbol: pnpA
EC: 1.14.13.166, 1.14.13.167

## Reactions catalysed
p-Benzoquinone + Nitrite + NADP+ + H2O <=> 4-Nitrophenol + Oxygen + NADPH + H+ (R05258)

## Pathways
Aminobenzoate degradation (map00627)
Microbial metabolism in diverse environments (map01120)

## Functional classification
Enzymes > 1. Oxidoreductases > 1.14  Acting on paired donors, with incorporation or reduction of molecular oxygen > 1.14.13  With NADH or NADPH as one donor, and incorporation of one atom of oxygen into the other donor > 1.14.13.166  4-nitrocatechol 4-monooxygenase
Enzymes > 1. Oxidoreductases > 1.14  Acting on paired donors, with incorporation or reduction of molecular oxygen > 1.14.13  With NADH or NADPH as one donor, and incorporation of one atom of oxygen into the other donor > 1.14.13.167  4-nitrophenol 4-monooxygenase

## Cross-references
COG: COG0654
GO: 0018592 0018632

## References
Zhang JJ et al. Identification and characterization of catabolic para-nitrophenol 4-monooxygenase and para-benzoquinone reductase from Pseudomonas sp. strain WBC-3. J Bacteriol 191:2703-10 (2009) doi:10.1128/JB.01566-08
